C5-Branched dibasic acid metabolism in Pseudomonas aeruginosa UCBPP-PA14
Subsystem of Pseudomonas aeruginosa PA14 (BioModels MODEL2205090001), a genome-scale metabolic model of Pseudomonas aeruginosa UCBPP-PA14. It holds 3 reactions and 7 genes.
The model assigns no subsystems; reactions are grouped by the KEGG pathway of their KEGG reaction, so a group may be only a fragment of its pathway.

reaction | equation | compartment | EC | gene rule | PMID
ACLS: Acetolactate synthase | H+ + 2 Pyruvate => (S)-2-Acetolactate + CO2 | cytosol | 2.2.1.6 | PA14_09820 or PA14_38200 or (PA14_62150 and PA14_62160) | -
ACLS_a: Acetolactate synthase | 4 H+ + Pyruvate + Thiamine diphosphate => CO2 + Hydroxy ethyl Thiamin diphosphate | cytosol | 2.2.1.6, 1.2.4.1 | (PA14_19910 and PA14_19900) or PA14_66290 | -
ACLS_d: 2-alpha-Hydroxyethylthiamine diphosphate lipoamide | Hydroxy ethyl Thiamin diphosphate + Lipoamide => S-Acetyldihydrolipoamide + Thiamine diphosphate + 3 H+ | cytosol | 2.2.1.6, 1.2.4.1 | (PA14_19910 and PA14_19900) or PA14_66290 | -